Protein export (SABIO-RK pathway)
Class: Folding, Sorting and Degradation

1. H2O + n+m Peptide <-> n Peptide + m Peptide